MNXR152158: ferroxamine reductase

Reaction: 2 desferrioxamine B (MNXM1364553) + 2 Fe(2+) (MNXM1370983) + riboflavin (MNXM270) = 4a,5-dihydroriboflavin (MNXM727501) + 2 ferroxamine (MNXM730516)
Not balanced or not checked.

The same reaction in each source database:
- ModelSEED rxn08513 (ferroxamine reductase; FEOXAMR3): 3 H+ + Reduced riboflavin + 2 Ferroxamine = Riboflavin + 2 Fe+2 + 2 ferroxamine minus Fe(3)
